Pancreatic Polypeptide
Homo sapiens, Comparative Toxicogenomics Database, MeSH D010191

Interactions in context:
- Endocannabinoids promotes the reaction [Pancreatic Polypeptide binds to and results in increased activity of PPYR1 protein] (PMID 30102254)
- Pancreatic Polypeptide binds to and results in increased activity of PPYR1 protein (PMID 30102254)
